Automatic matches of the figure's words to Homo sapiens gene names (unchecked): ADCY1, ADCY2, ADCY3, ADCY4, ADCY5, ADCY6, ADCY7, ADCY8, ADCY9, ADCY10, DLD, ITGB2, PRKAR1A, PRKAR1B, PRKAR2A, PRKAR2B, PRKACA, PRKACB, PRKACG, PLN, PLB1, ATP2A2, ADRB1, GNAS, GNAL, CACNA1C, CAMP

Caption: Schematic representation of the cardiac β1 adrenergic receptor (β1-AR) and post-receptor protein kinase A (PKA) signaling pathway regulated by electroacupuncture (EA). MI: myocardial ischemia; LAD: left anterior descending coronary artery; NE: norepinephrine; Gs: stimulatory G protein; AC: adenylate cyclase; cAMP: cyclic adenosine monophosphate; Cav1.2: L-type voltage-gated calcium channel α1 C; p-PLBs16: serine phosphate 16-phospholamban; SERCA2a: sarcoplasmic reticulum Ca2+-adenosine triphosphate (ATP)ase 2a
Paper: Electroacupuncture alleviates acute myocardial ischemic injury in mice by regulating the β1 adrenergic receptor and post-receptor protein kinase A signaling pathway. Haiyan Zuo, et al. Acupunct Med. 2024 Nov 23;42(6). PMC11633077, F5
Pathway figure: Cardiac B1 adrenergic receptor (B1-AR) and post-receptor protein kinase A (PKA) signaling pathway regulated by electroacupuncture (EA)
